1-(2-methoxy-phenyl)-4-(4-(4-(6-imidazol(2,1-b) thiazolyl)-phenoxy)-butyl-4-(14)C)-piperazine dimethane
Rattus norvegicus, Comparative Toxicogenomics Database, MeSH C427703

1-(2-methoxy-phenyl)-4-(4-(4-(6-imidazol(2,1-b) thiazolyl)-phenoxy)-butyl-4-(14)C)-piperazine dimethane results in increased expression of mRNA:
- Fos (PMID 11166331)

1-(2-methoxy-phenyl)-4-(4-(4-(6-imidazol(2,1-b) thiazolyl)-phenoxy)-butyl-4-(14)C)-piperazine dimethane results in increased expression of protein:
- Fos (PMID 11166331)
